Organisms with evidence: Adonis palaestina
Source: MetaCyc

Reaction steps:
1. β-carotene + 2 oxidized unknown electron carrier => 3,4,3',4'-tetradehydro-β,β-carotene + 2 reduced unknown electron carrier
   enzyme: β-carotene 3,4-desaturase [Adonis aestivalis], encoded by cbfd1 (Q5IT33)
2. 3,4,3',4'-tetradehydro-β,β-carotene + 2 H2O + 2 oxidized unknown electron carrier => 3,4,3',4'-tetradehydroisozeaxanthin + 2 reduced unknown electron carrier
   enzyme: 3,4,3',4'-tetradehydro-β,β-carotene 4-hydroxylase [Adonis aestivalis], encoded by cbfd1 (Q5IT33)
3. β-carotene + 2 H2O + 2 oxidized unknown electron carrier => isozeaxanthin + 2 reduced unknown electron carrier
   enzyme: β-carotene 4-hydroxylase [Adonis aestivalis], encoded by cbfd1 (Q5IT33)
4. isozeaxanthin + 2 oxidized unknown electron carrier => 3,4,3',4'-tetradehydroisozeaxanthin + 2 reduced unknown electron carrier
   enzyme: isozeaxanthin 3,4-desaturase [Adonis aestivalis], encoded by cbfd1 (Q5IT33)
5. 3,4,3',4'-tetradehydroisozeaxanthin => canthaxanthin (spontaneous)
   follows step 2

Genes (1): cbfd1

This is the pathway canthaxanthin biosynthesis

Identifier: PWY-5291
Pathway class: C40 Carotenoid Biosynthesis
Linked pathways: canthaxanthin -> astaxanthin biosynthesis (bacteria, fungi, algae); β-carotene -> superpathway of carotenoid biosynthesis in plants
Expected taxonomic range: Magnoliopsida
Expected taxonomic range: Magnoliopsida
